MNXR171792: reaction in the MetaNetX namespace

Reaction: L-proline + 2 ATP + NADPH + L-tryptophan = 2 diphosphate + H(+) + NADP(+) + 2 AMP + (S)-3-(indol-3-ylmethyl)-6,7,8,8a-tetrahydropyrrolo[1,2-a]pyrazin-1-one + H2O
Mass and charge balanced.
Compounds:
- L-proline (MNXM114; chebi:60039), C5H9NO2, charge 0, SMILES O=C([O-])[C@@H]1CCC[NH2+]1
- ATP (MNXM3; chebi:30616), C10H12N5O13P3, charge -4, SMILES NC1=NC=NC2=C1N=CN2[C@@H]1O[C@H](COP(=O)([O-])OP(=O)([O-])OP(=O)([O-])[O-])[C@@H](O)[C@H]1O
- NADPH (MNXM738702; chebi:57783), C21H26N7O17P3, charge -4, SMILES NC(=O)C1=CN([C@@H]2O[C@H](COP(=O)([O-])OP(=O)([O-])OC[C@H]3O[C@@H](N4C=NC5=C4N=CN=C5N)[C@H](OP(=O)([O-])[O-])[C@@H]3O)[C@@H](O)[C@H]2O)C=CC1
- L-tryptophan (MNXM741553; chebi:57912), C11H12N2O2, charge 0, SMILES [NH3+][C@@H](CC1=CNC2=C1C=CC=C2)C(=O)[O-]
- diphosphate (MNXM11; chebi:33019), HO7P2, charge -3, SMILES [H]OP(=O)([O-])OP(=O)([O-])[O-]
- H(+) (MNXM1; mnx:PROTON), H, charge 1, SMILES [H+]
- NADP(+) (MNXM5; chebi:58349), C21H25N7O17P3, charge -3, SMILES NC(=O)C1=CC=C[N+]([C@@H]2O[C@H](COP(=O)([O-])OP(=O)([O-])OC[C@H]3O[C@@H](N4C=NC5=C4N=CN=C5N)[C@H](OP(=O)([O-])[O-])[C@@H]3O)[C@@H](O)[C@H]2O)=C1
- AMP (MNXM728294; chebi:456215), C10H12N5O7P, charge -2, SMILES NC1=NC=NC2=C1N=CN2[C@@H]1O[C@H](COP(=O)([O-])[O-])[C@@H](O)[C@H]1O
- (S)-3-(indol-3-ylmethyl)-6,7,8,8a-tetrahydropyrrolo[1,2-a]pyrazin-1-one (MNXM748056; chebi:145652), C16H17N3O, charge 0, SMILES O=C1NC(CC2=CNC3=C2C=CC=C3)=CN2CCC[C@@H]12
- H2O (WATER; mnx:WATER), H2O, charge 0, SMILES [H]O[H]

The same reaction in each source database:
- Rhea 62284: L-proline + L-tryptophan + NADPH + 2 ATP = (S)-3-(indol-3-ylmethyl)-6,7,8,8a-tetrahydropyrrolo[1,2-a]pyrazin-1-one + 2 AMP + 2 diphosphate + NADP(+) + H2O + H(+)
